SIGLEC12 (Homo sapiens): relations recorded in Comparative Toxicogenomics Database

SIGLEC12 is affected by all-trans-retinoic acid [PMID 33167477]; benzo[a]pyrene [PMID 27901495]; cisplatin [PMID 27594783]; valproic acid [PMID 29154799].